A KEGG ortholog group

Pathways
Shigellosis (map05131)

Name of this ortholog: TNFAIP3-interacting protein 1
KEGG ortholog K23829
Symbol: TNIP1, ABIN1

Genes in model organisms
Homo sapiens (human): TNIP1
Mus musculus (house mouse): Tnip1
Rattus norvegicus (rat): Tnip1
Danio rerio (zebrafish): tnip1

Cross-references
GO: 0031593

References
Fukushi M et al. Identification and cloning of a novel cellular protein Naf1, Nef-associated factor 1, that increases cell surface CD4 expression. FEBS Lett 442:83-8 (1999) PMID:9923610
